Organism: Mus musculus

Receptors in cell-cell communication lists:
1. Klrk1 (NKG2-D type II integral membrane protein): listed by OmniPath ligrecextra; stimulation; PMID 10894171, 24223577, 26041808, 28559451, 11239445, 19424970

Ligand: Q8HWA3